A compound

[Properties]
- Formula: C42H71N8O12R
- Sequence: 0 FA  1 Gln  2 Leu  3 D-Leu  4 Val  5 Asp  6 D-Leu  7 Ile
- Type: NRP
- Organism: [1] Bacillus licheniformis [2] Bacillus licheniformis DSM13/ATCC14580
- Gene: [1] 1-3 licA [UP:O66069]; 4-6 licB [UP:O66070]; 7 licC [UP:O66071] [2] 1-3 lchAA [bld:BLi00401] [bli:BL01726]; 4-6 lchAB [bld:BLi00402] [bli:BL01727]; 7 lchAC [bld:BLi00403] [bli:BL01728]

[Pathways]
- Nonribosomal peptide structures (map01054)

The compound described above: Lichenysin D
KEGG compound C12265

[Comment]
- Generic compound
- R = fatty acid

[Cross-references]
- PubChem: 14410
- ChEBI: 31774
